Exchange and demand reactions in Corynebacterium striatum
Subsystem of iCstr1054FB23 (BioModels MODEL2304270001), a genome-scale metabolic model of Corynebacterium striatum. It holds 239 reactions.

Boundary reactions, default, leaves the system: S-Adenosyl-4-methylthio-2-oxobutanoate; Heme O C49H56FeN4O5; Lipoate (protein bound); Siroheme C42H36FeN4O16.

Boundary reactions, default, both ways: 1,2-Diacyl-sn-glycerol (dihexadecanoyl, n-C16:0); 1,2-Diacyl-sn-glycerol (dioctadecanoyl, n-C18:0); 1 Acyl sn glycerol hexadecanoate; 1 Acyl sn glycerol octadecanoate; 1 Acyl sn glycerol nC181d9; 1 Acyl sn glycerol nC182d9d12; 2,5-diketo-D-gluconate; N 2 methyl 3 5 dinitrophenyl 4 methyl 3 5 dinitroaniline; 2-Phosphoglycolate; N N bis 3 5 dinitrotolyl amine; 3 Hydroxy 4 acetylthiobutanoic acid; 3-hydroxycinnamic acid; 3-Methylbutanoic acid; 4-Aminobutanoate; 4-Aminobenzoate; 4-aminobenzoyl-glutamate; 4-Amino-5-hydroxymethyl-2-methylpyrimidine; 4-Hydroxy-benzyl alcohol; 4-Hydroxyphenylacetate; 5-Dehydro-D-gluconate; 5'-deoxyribose; 5-Methylcytosine; 5-Methylthio-5-deoxy-D-ribulose 1-phosphate; 6 Aminopenicillanic acid; 6 acetylthiohexanoic acid; L-alanine-L-glutamate; 3 hydroxy cis myristol 7 en; 4-aminobenzoate-glutamate; Acetate; Acetoacetate; Acetaldehyde; N-Acetyl-D-glucosamine; R Acetoin; Acetyl-cystine-bimane; Acetamide; Beta-Alanine; Ala L asp L; Ala L glu L; Ala-L-Thr-L; D-Alanine; L-Alanine; Ala-Gln; Ala-His; Ala-Leu; L-alanylglycine; L alaninylhistidine; L alaninylthreonine; L alaninyltryptophan; AMP; N-Acetyl-D-glucosamine(anhydrous)N-Acetylmuramic acid; Arbutin 6-phosphate; Arbutin; L-Arginine; L-Ascorbate; L-Asparagine; Arsenite; L-Aspartate; Bimane; Biotin; Butyrate (n-C4:0); Benzoate; Calcium; Cys Gly; Choline; Choline sulfate; Citrate; Chloride; Carboxymycobactin T (R=8 carbon, final carbon is carboxyl group); CO2; Co2+; L-Carnitine; Copper; Hydrogen cyanide; L-Cysteine; 1 2 Diacyl sn glycerol nC181d9; 1 2 Diacyl sn glycerol nC182d9d12; Decanoate (n-C10:0); Deoxycytidine; 4,5-dihydroxy-2,3-pentanedione; Deoxyribose; 1-deoxy-D-xylulose; Enterochelin; Fe2+; Iron (Fe3+); Fe(III)dicitrate; Ferrypyoverdine P putida KT2440 specific; Fe-enterobactin; Folate; Formate; D-Fructose; Fumarate; Sn-Glycero-3-phosphoethanolamine; Galactitol; D-Glucosamine; D-Glucose; D-Gluconate; D-Glucarate; D-Glucuronate; L-Glutamine; L-Glutamate; Gly asn L; Gly asp L; Glycine; Gly-Gln; Gly glu L; Gly-Leu; Gly-Met; Glycylphenylalanine; Gly pro L; Gly-Tyr; D-Glyceraldehyde; Glycine betaine; Glycerol 3-phosphate; Glycerol; Glycolate; L glycinylglutamine; L glycinylglutamate; Glycylglycine; Glycine-glycine-glutamine tripeptide; L Glycinylmethionine; L glycinylserine; Reduced glutathione; Guanine; Hydrogen peroxide; H2O; Hydrogen sulfide; H+; Bicarbonate; Hexadecanoate (n-C16:0); L-Histidine; L histidinylglycine; L histidinylhistidine; Hexanoate (n-C6:0); Hypoxanthine; L-Idonate; L-Isoleucine; Indole 3 acetate; Myo-Inositol; Iron bound extracellular staphyloferrin A; Iron bound extracellular staphyloferrin B; Potassium; D-Lactate; L-Lactate; Lactose; L-Leucine; Leucylleucine; Lipoate; Linoleic acid (all cis C18:2) n-6; L-Lysine; Lysine-glutamine-glycine tripeptide.

Boundary reactions, default, both ways: L-Malate; Maltose; Maltoheptaose; D-Mannose; Melibiose; Met L ala L C8H16N2O3S; D-Methionine; L-Methionine; L methionine R oxide; L Methionine S oxide; L-methionine-R-sulfoxide; Magnesium; Manganese; D-Mannitol; Molybdate; Ammonium; Nitrite; Nitrate; O2; Octadecanoate (n-C18:0); Octadecenoate (n-C18:1); Octanoate (n-C8:0); L-Ornithine; Phenylethyl alcohol; Penicillin G C16H18N2O4S; L-Phenylalanine; Protoheme C34H30FeN4O4; Phosphate; Pimelate; (R)-Pantothenate; Propionate (n-C3:0); L-Proline; L-Prolinylglycine; Proline-histidine-glutamine tripeptide; Putrescine; Pyoverdine P putida specific; Pyruvate; Raffinose; D-Ribose; Riboflavin; Sulfur; Salicylate; Salmochelin-S4; Salmochelin-S4-Fe-III; D-Sorbitol; Selenate; D-Serine; L-Serine; Serine-glutamine-glycine tripeptide; Shikimate; Selenite; Sulfite; Sulfate; Spermidine; Staphyloferrin A; Staphyloferrin B; Succinate; Sucrose; Triacylglycerol hexadecanoate; Triacylglycerol octadecanoate; Triacylglycerol nC181d9; Triacylglycerol nC182d9d12; Taurine; Thiocyanate; Tetrathionate; Thiamin; L-Threonine; Thymine; Trimethylamine; 2 4 6 Trinitrotoluene; Trehalose; L-Tryptophan; Thiosulfate; L-Tyrosine; Undecaprenyl phosphate; Uracil; Urea; L-Valine; Vanillin; Vanillate; D-Xylose; Zinc; Sodium; Nickel; 3,4-Dihydroxybenzoate / Protocatechuic acid.